Protein sumoylation in Mesocricetus auratus (Golden hamster)

Class: Protein modification

Member: SUMO-conjugating enzyme UBC9, gene UBE2I, UniProt O09181, EC 2.3.2.-
  Location: Nucleus. Cytoplasm
  Function: Accepts the ubiquitin-like proteins SUMO1, SUMO2, SUMO3, SUMO4 and SUMO1P1/SUMO5 from the UBLE1A-UBLE1B E1 complex and catalyzes their covalent attachment to other proteins with the help of an E3 ligase such as RANBP2, CBX4 and ZNF451. Can catalyze the formation of poly-SUMO chains. Necessary for sumoylation of FOXL2 and KAT5. Essential for nuclear architecture and chromosome segregation. Sumoylates p53/TP53 at 'Lys-386'. Mediates sumoylation of ERCC6 which is essential for its transcription-coupled nucleotide excision repair activity. Sumoylates SHMT1 at 'Lys-38' or 'Lys-39' leading to RAN-dependent nuclear import of SHMT1. Also sumoylates TYMS and DHFR.
  Evidence for the pathway: by similarity
